OR6B2 (olfactory receptor, family 6, subfamily B, member 2)
Signalling relations curated in SPIKE. Organism: Homo sapiens.

Member of: Olfactory receptors-F6 (family)